RRP7 (SGD:S000000536)
Organism: Saccharomyces cerevisiae S288C
Type: Gene Ontology causal activity model

Annotated activities:
- RRP7 acts in rRNA processing [PMID 9271380]
- RRP7 acts in ribosomal small subunit assembly [PMID 9271380]
- RRP7 has rRNA binding [PMID 24130456]
Other statements:
- RRP7 (located in nucleolus) [PMID 14562095]
- RRP7 (located in nucleus) [PMID 14562095]
- RRP7 (part of CURI complex) [PMID 17452446]
- RRP7 (part of UTP-C complex) [PMID 17515605]